nitrate reduction IX (dissimilatory)

Organism: Escherichia coli K-12 MG1655
Source: EcoCyc 27.1

Identifier: PWY0-1581
Synonyms: glycerol-3-phosphate to nitrate electron transfer
Pathway class: Anaerobic Respiration; Electron Transfer; Nitrate Reduction
Evidence: experimental
References: PMID 127786, 5996

Summary:
In the anaerobic respiratory chain formed by glycerol-3-phosphate dehydrogenase and nitrate reductase the transfer of electrons from glycerol-3-phosphate to nitrate is coupled to the generation of a proton-motive force across the cytoplasmic membrane. Nitrate reduction in whole cells or membrane vesicles of E. coli K-12 can be coupled to the oxidation of glycerol-3-phosphate [PMID 127786, 5996]; oxidation of glycerol-3-phosphate with nitrate as electron acceptor supports the anaerobic transport of lactose and amino acids in membrane vesicles of E. coli [PMID 1099094]

E. coli K-12 contains two energy conserving (H+/e- = 1) nitrate reductases. Nitrate reductase A (NRA) is the major anaerobic nitrate reductase; expression of NRA occurs in response to high levels of nitrate in the environment whereas expression of nitrate reductase Z (NRZ) is not dependent on nitrate levels or anaerobiosis [PMID 2832376, 10464201]. NRZ expression is dependent on σS; NRZ may assist the cell to use nitrate efficiently under stress conditions [PMID 10564515]. NRZ may be important during the transition from aerobic to anaerobic conditions [PMID 2139607]. 

E. coli also contains two glycerol-3-phosphate dehydrogenases - an anaerobic enzyme encoded by glpABC (shown in this pathway) and an aerobic enzyme encoded by glpD. Either enzyme suffices for anaerobic growth with glycerol or glycerol-3-phosphate as the electron donor and nitrate as the terminal electron acceptor; GlpABC is required for anaerobic growth with glycerol (or glycerol-3-phosphate) and fumarate while GlpD is required for aerobic growth with glycerol (or glycerol-3-phosphate) ([PMID 4945192, 127786] and review by [PMID 3045516]. The ratio of GlpD to GlpABC is high when oxygen or nitrate serves as a terminal electron acceptor and low when fumarate serves this role [PMID 4580569].

Quinones are the obligate redox carriers during anaerobic nitrate respiration; the concentration of menaquinone increases in cells grown anaerobically with nitrate while the concentration of ubiquinone decreases (as compared with cells grown aerobically) [PMID 195602]. NRA can use both menaquinol (shown in this pathway) and ubiquinol as electron donors [PMID 2204318, 1444716]. In anaerobic growth with nitrate and glycerol-3-phosphate as electron donor the major quinone is demethylmenaquinone (DMK) [PMID 2849923]; an E. coli strain containing only DMK is unable to grow with nitrate as terminal reductase [PMID 1444716].

Reaction steps:
1. a menaquinone + sn-glycerol 3-phosphate [in] => a menaquinol + glycerone phosphate [in] (EC 1.1.5.3; RXN-15740; location: inner membrane (sensu Gram-negative Bacteria))
   enzyme: glycerol-3-phosphate dehydrogenase, anaerobic, encoded by glpC (b2243) + glpB (b2242) + glpA (b2241); cofactors: an iron-sulfur cluster, FAD, FMN; inhibited by 5,5'-dithio-bis-2-nitrobenzoate, p-chloromercuriphenylsulfonate; Km sn-glycerol 3-phosphate 339 µM; kcat sn-glycerol 3-phosphate 33.3 /s; evidence: experimental, PMID 6792201, 7576488
2. a menaquinol + nitrate [in] + 2 H+ [in] => a menaquinone + nitrite [in] + H2O [in] + 2 H+ [out] (EC 1.7.5.1; RXN0-3501; location: inner membrane (sensu Gram-negative Bacteria))
   enzyme: menaquinol:nitrate oxidoreductase, encoded by narI (b1227) + narH (b1225) + narG (b1224); cofactors: heme b, [3Fe-4S] iron-sulfur cluster, bis(guanylyl molybdopterin cofactor), [4Fe-4S] iron-sulfur cluster; inhibited by 2-n-heptyl-4-hydroxyquinoline-N-oxide, stigmatellin, hydrogen cyanide, azide (competitive); evidence: experimental, PMID 4151408, 10464201, 6330027, 7047497
   enzyme: nitrate reductase, encoded by narV (b1465) + narZ (b1468) + narY (b1467); cofactors: heme b, bis(guanylyl molybdopterin cofactor), an iron-sulfur cluster; inhibited by 2-n-heptyl-4-hydroxyquinoline-N-oxide, azide, potassium cyanide, p-chloromercuribenzoate, Na+, K+; evidence: experimental, PMID 3311749, 2139607

Genes (9): glpC, glpB, glpA, narI, narH, narG, narV, narZ, narY
